MNXR183817: reaction in the MetaNetX namespace

Reaction: Oxidized-flavodoxins + 7-Hydroxyacyl-acyl-carrier-proteins + H2O = Reduced-flavodoxins + Long-Chain-Acyl-ACPs + O2
Not balanced or not checked.
Compounds:
- Oxidized-flavodoxins (MNXM1105930; seedM:cpd27758)
- 7-Hydroxyacyl-acyl-carrier-proteins (MNXM744292; seedM:cpd36770), C27H49N3O10PS*3, charge 0, SMILES [*]CCCCCCC(O)CCCCCC(=O)SCCNC(=O)CCNC(=O)[C@H](O)C(C)(C)COP(=O)([O-])OC[C@H]([NH2+][*])C([*])=O
- H2O (WATER; mnx:WATER), H2O, charge 0, SMILES [H]O[H]
- Reduced-flavodoxins (MNXM1107626; seedM:cpd28083)
- Long-Chain-Acyl-ACPs (MNXM730373; seedM:cpd27419), C27H49N3O9PS*3, charge 0, SMILES [*]CCCCCCCCCCCCC(=O)SCCNC(=O)CCNC(=O)[C@H](O)C(C)(C)COP(=O)([O-])OC[C@H]([NH2+][*])C([*])=O
- O2 (MNXM735438; chebi:15379), O2, charge 0, SMILES O=O

The same reaction in each source database:
- ModelSEED rxn41035: O2 + 2 H+ + Long-Chain-Acyl-ACPs + Reduced-flavodoxins = H2O + Oxidized-flavodoxins + 7-Hydroxyacyl-acyl-carrier-proteins
